Pathway: pyruvate fermentation to lactate
Organism: Drosophila melanogaster (Fruit fly)

Class: Fermentation

Sub-pathway: (S)-lactate from pyruvate
Step 1 of 1: L-lactate dehydrogenase, gene Ldh, UniProt Q95028, EC 1.1.1.27
  (S)-lactate + NAD(+) = pyruvate + NADH + H(+) [RHEA:23444]
  Location: Cytoplasm
